Ortholog: chromatin modification-related protein EAF7
KEGG ortholog K11399
Symbol: EAF7

Functional classification
KEGG Orthology (KO) > Brite Hierarchies > Protein families: genetic information processing > Chromosome and associated proteins
Chromosome and associated proteins > Eukaryotic type > Histone modification proteins > HAT complexes > NuA4 complex

Genes in model organisms
Saccharomyces cerevisiae (budding yeast): EAF7

References
Mitchell L et al. Functional dissection of the NuA4 histone acetyltransferase reveals its role as a genetic hub and that Eaf1 is essential for complex integrity. Mol Cell Biol 28:2244-56 (2008) PMID:18212056
